Protein complexes predicted from mass spectrometry experiments, hu.MAP 3.0, confidence level 6 of 6 (1 is the highest)
Organism: Homo sapiens

Complex 14285.1: GAPDHS, RAD23A, RAD23B, RAPSN, PCDHGC3
Complex 14286.1: HGFAC, RABEP1, RABGEF1
Complex 14287.1: SUOX, COX17
Complex 14288.1: IGFBP3, SRM, NBR1
Complex 14289.1: MICU2, TSLIG2
Complex 14290.1: NOBOX, FOXE3, C5orf22, WBP11
Complex 14291.1: INTS6L, INTS3, NABP1, USP28, NABP2, TXLNG
Complex 14292.1: DEFB116, HS6ST3
Complex 14293.1: ASNS, BMPR2, C1orf162, RNF11
Complex 14294.1: AHR, ALDH1A3, IFI35, INF2, PARP14, WDR81, TSTD2, EIF2A
Complex 14295.1: F5GXM8, APOL1, GMFG, FCGR3B, PGLYRP1, DYSF, RAB3D, HPR, APOC1, LRG1, CYBB, ITGB2, CFI, SERPINA6, PTPRC, FCGR3A, ITGAM, SCGB1A1, BPI, NCF2, AZU1, ALOX5AP, MMP8, PTPN6, LSP1, SAA4, AFM, SERPINB10, CAMP, LUM, CHIT1, OLFM4, FERMT3, LRTM3, RETN, BIN2, PADI4, PADI2
Complex 14296.1: MTFR2, GABBR1
Complex 14297.1: PLP2, LACC1, SPRR4
Complex 14298.1: VPS4B, GADD45A, VPS9D1, CAPN7
Complex 14299.1: SYT10, SYT3
Complex 14300.1: CFAP97D1, S100A2, GRK4
Complex 14301.1: CDH16, DCBLD1, FANCL
Complex 14302.1: CHL1, ANK1, FIG4, PIKFYVE
Complex 14303.1: CT45A7, CT45A9
Complex 14304.1: P01848, ITPK1, OAF
Complex 14305.1: METAP1, UBA52, SAMD1, CDC6
Complex 14306.1: PPM1G, ZNHIT1, ACTL6B, YEATS4, ACTL6A, MYC, H2AZ1, MYCL, MCM4, KRT2, MCM2, MBTD1, MCM6, ARID5B, MORF4L2, VPS72, GON4L, EPC2, HDIP1, FOXR1, FOXR2, MMS22L, SRCAP, MIER3, JAZF1, PALB2, MIER1, H2BC26, NOPCHAP1, BAHD1, KAT6B, ING5, KAT5, H2BC1, TONSL, EHMT2, EP400, CRAMP1, ANP32E, DPCD, ACTR6, BRD8, EPC1, MEAF6, PLAC1, DMAP1, MRGBP, ING3, MORF4L1, CFDP1, BRPF3, RUVBL2, CDYL, RUVBL1, TRRAP
Complex 14307.1: ZNF746, ZNF783, ZNF398, ZNF212, ZNF282
Complex 14308.1: MAN1A1, GOLGA7B, L1TD1, GOLGA7, TMEFF1, PI4K2A, CHAC1, ZDHHC5, CLDND1, ZDHHC8
Complex 14309.1: DUS4L, CSF2, UBE2H, CADM1
Complex 14310.1: PTGES, SERPINB8, ARL16
Complex 14311.1: EML1, EML2, FAS, ARL2, TUBB2A, MICB, EML6, WDR17, TTC5, SPACA9, TBCD, TUBB6, TUBB2B, SERHL2, LRRC4, EML4
Complex 14312.1: FURIN, SERPINI1
Complex 14313.1: DDTL, MXD4, MNT, MLXIP, MLXIPL, MLX
Complex 14314.1: ZNF44, HROB, TRIB3, SMARCAD1, TRIM33
Complex 14315.1: ATP1B2, TSPAN31, BCL2L13, MFSD1
Complex 14316.1: PLAC8L1, FAM135B, ZDHHC17, AOPEP, ACRBP, PLSCR4
Complex 14317.1: PLA2G10, SPIDR, ZSWIM7, SWSAP1
Complex 14318.1: POLR3A, POLR1C, POLR3G, POLR1G, POLR2D, CRCP, RECQL5, URI1, POLR1A, POLR3D, POLR1D, POLR2C, POLR2E, POLR2A, LMO2, POLR2B, POLR2I, POLR2H, POLR2J, POLR2K, POLR2F, POLR2G, POLR2L, SUPT4H1, POLR1F, RPRD2, POLR2M, SPSB3, SUPT6H, RPAP2, HELB, ARMC5, DNAAF10, RPRD1A, OR4K3, POLR3GL, POLR3C, RPAP1, POLR2J2, POLR1E, POLR3F, RPAP3, GPN2, POLR1B, GPN1, RPRD1B, PDRG1, POLR3E, POLR3B, PIH1D1, ASB6, RRN3, POLR1H, UXT, GPN3, POLR3K, POLR3H, CTDP1
Complex 14319.1: KCNA4, ZNF362, ZFP64
Complex 14320.1: BMX, CASP7, CC2D1B, USP24
Complex 14321.1: YJEFN3, ZBTB16, CORO6, EID2, C22orf15, EID2B, PHAF1, BCAS3, MAGEE1, BCL2L10, WIPI2
Complex 14322.1: SAA2, PON1, PON3, UBE2U
Complex 14323.1: TYSND1, ARHGEF39, JOSD2, TEKT3, BEX4
Complex 14324.1: SGTA, SCN1B, PDE12, GET4, ABCA9, SGTB
